Organism: Homo sapiens
Source: Almen2009, classes

Members (28):
ACP2, ACP4, BPNT2, CALHM1, CALHM2, CALHM3, CALHM4, CALHM5, CALHM6, DUSP13B, G6PC2, G6PC3, NT5E, PLPP2, PLPP3, PLPP4, PLPP6, PLPPR1, PLPPR2, PLPPR3, PLPPR4, PPM1L, PTPMT1, PTPN1, PTPN2, SYNJ2, TPTE, TPTE2

Category: 3.1.3